Organism: Bacillus licheniformis (strain ATCC 14580 / DSM 13 / JCM 2505 / CCUG 7422 / NBRC 12200 / NCIMB 9375 / NCTC 10341 / NRRL NRS-1264 / Gibson 46)

Member: S-adenosylmethionine:tRNA ribosyltransferase-isomerase, gene queA (BLi02898), UniProt Q65GP8, EC 2.4.99.17
  7-aminomethyl-7-carbaguanosine(34) in tRNA + S-adenosyl-L-methionine = epoxyqueuosine(34) in tRNA + adenine + L-methionine + 2 H(+) [RHEA:32155]
  Location: Cytoplasm
  Evidence for the pathway: by sequence model
Member: NADPH-dependent 7-cyano-7-deazaguanine reductase, gene queF (BLi01530), UniProt Q65KI3, EC 1.7.1.13
  7-aminomethyl-7-carbaguanine + 2 NADP(+) = 7-cyano-7-carbaguanine + 2 NADPH + 3 H(+) [RHEA:13409]
  Location: Cytoplasm
  Function: Catalyzes the NADPH-dependent reduction of 7-cyano-7-deazaguanine (preQ0) to 7-aminomethyl-7-deazaguanine (preQ1).
  Evidence for the pathway: by sequence model
Member: Queuine tRNA-ribosyltransferase, gene tgt (BLi02897), UniProt Q65GP9, EC 2.4.2.29
  7-aminomethyl-7-carbaguanine + guanosine(34) in tRNA = 7-aminomethyl-7-carbaguanosine(34) in tRNA + guanine [RHEA:24104]
  Cofactors: Zn(2+)
  Function: Catalyzes the base-exchange of a guanine (G) residue with the queuine precursor 7-aminomethyl-7-deazaguanine (PreQ1) at position 34 (anticodon wobble position) in tRNAs with GU(N) anticodons (tRNA-Asp, -Asn, -His and -Tyr). Catalysis occurs through a double-displacement mechanism. The nucleophile active site attacks the C1' of nucleotide 34 to detach the guanine base from the RNA, forming a covalent enzyme-RNA intermediate. The proton acceptor active site deprotonates the incoming PreQ1, allowing a nucleophilic attack on the C1' of the ribose to form the product. After dissociation, two additional enzymatic reactions on the tRNA convert PreQ1 to queuine (Q), resulting in the hypermodified nucleoside queuosine (7-(((4,5-cis-dihydroxy-2-cyclopenten-1-yl)amino)methyl)-7-deazaguanosine).
  Evidence for the pathway: by sequence model

Pathway: tRNA-queuosine biosynthesis (trna modification) in Bacillus licheniformis (strain ATCC 14580 / DSM 13 / JCM 2505 / CCUG 7422 / NBRC 12200 / NCIMB 9375 / NCTC 10341 / NRRL NRS-1264 / Gibson 46).
